Dothiepin
Homo sapiens, Comparative Toxicogenomics Database, MeSH D004308

Dothiepin results in increased expression of protein:
- ABCC2 (PMID 12524417)
